3-Methyl-2-oxobutanoate (cpd00123) in ModelSEED biochemistry

formula C5H7O3, charge -1, mass 115.0; SMILES CC(C)C(=O)C(=O)[O-]; InChIKey QHKABHOOEWYVLI-UHFFFAOYSA-M

Synonyms: 2-Keto-3-methylbutyric acid; 2-Ketovaline; 2-Oxo-3-methylbutanoate; 2-Oxoisopentanoate; 2-Oxoisovalerate; 2-keto-3-methylbutyric acid; 2-keto-isovalerate; 2-ketovaline

KEGG C00141; MetaCyc 2-KETO-ISOVALERATE; ChEBI 11851; BiGG 3mob

Formed in:
- 2,3-Dihydroxy-isovalerate => H2O + 3-Methyl-2-oxobutanoate (rxn00898, EC 4.2.1.9)
- NAD + (R)-3,3-Dimethylmalate <=> NADH + CO2 + 3-Methyl-2-oxobutanoate (rxn00900, EC 1.1.1.84)
- H2O + NADP + L-Valine <=> NADPH + NH3 + H+ + 3-Methyl-2-oxobutanoate (rxn00901, EC 1.4.1.8)
- CoA + H+ + 2-Isopropylmalate <=> H2O + Acetyl-CoA + 3-Methyl-2-oxobutanoate (rxn00902, EC 2.3.3.13, 4.1.3.12)
- 2-Oxoglutarate + L-Valine <=> L-Glutamate + 3-Methyl-2-oxobutanoate (rxn00903, EC 2.6.1.42, 2.6.1.6)
- Pyruvate + L-Valine <=> L-Alanine + 3-Methyl-2-oxobutanoate (rxn00904, EC 2.6.1.66)
- 2-Dehydropantoate <=> Formaldehyde + 3-Methyl-2-oxobutanoate (rxn00905, EC 2.1.2.11, 4.1.2.12)
- H2O + NAD + L-Valine <=> NADH + NH3 + H+ + 3-Methyl-2-oxobutanoate (rxn01045, EC 1.4.1.-, 1.4.1.23)
- L-Valine + 3MOP <=> 3-Methyl-2-oxobutanoate + L-Isoleucine (rxn01577, EC 2.6.1.32)
- 3-Methyl-2-oxobutanoate [inside] <=> 3-Methyl-2-oxobutanoate [outside] (rxn09799)
- 2,3-dihydroxy-3-isovalerate <=> H2O + 3-Methyl-2-oxobutanoate (rxn11027)
- (R)-2,3-Dihydroxy-3-methylbutanoate => H2O + 3-Methyl-2-oxobutanoate (rxn15467, EC 4.2.1.9)
- DIOH-ISOVALERATE => H2O + 3-Methyl-2-oxobutanoate (rxn19544, EC 4.2.1.9)
- NADPH + H+ + Chlroroplastic 2-Acetolactate <=> H2O + NADP + 3-Methyl-2-oxobutanoate (rxn33934, EC 1.1.1.86, 4.2.1.9)
- 3MOP + Valine <=> 3-Methyl-2-oxobutanoate + Isoleucine (rxn33938, EC 2.6.1.32)
- Pyruvate + Valine <=> 3-Methyl-2-oxobutanoate + Alanine (rxn33939, EC 2.6.1.66)
- H2O + D-Valine + Sulfur-Acceptors <=> NH3 + 2 H+ + 3-Methyl-2-oxobutanoate + Donor-H2 (rxn50631)
- H2O + O2 + L-Valine => NH3 + H2O2 + 3-Methyl-2-oxobutanoate (rxn55012)
- NADP + (R)-2-hydroxy-3-methylbutyrate <=> NADPH + H+ + 3-Methyl-2-oxobutanoate (rxn55227)
- PPi + (3-methyl-2-oxobutanoyl)adenylate => ATP + H+ + 3-Methyl-2-oxobutanoate (rxn59059)
Consumed in:
- NAD + CoA + 3-Methyl-2-oxobutanoate <=> NADH + CO2 + Isobutyryl-CoA (rxn00899, EC 1.2.1.25)
- H2O + 3-Methyl-2-oxobutanoate + 5-10-Methylenetetrahydrofolate <=> Tetrahydrofolate + 2-Dehydropantoate (rxn00912, EC 2.1.2.11)
- H+ + 3-Methyl-2-oxobutanoate + Lipoamide <=> CO2 + S-(2-Methylpropionyl)-dihydrolipoamide (rxn01244, EC 1.2.4.4)
- TPP + H+ + 3-Methyl-2-oxobutanoate <=> CO2 + 2-Methyl-1-hydroxypropyl-TPP (rxn07430, EC 1.2.4.4)
- CoA + 3-Methyl-2-oxobutanoate + 2 ferredoxin (oxidized) 2[4Fe-4S] <=> CO2 + H+ + Isobutyryl-CoA + 2 ferredoxin (reduced) 2[4Fe-4S] (rxn10618)
- 3-Methyl-2-oxobutanoate => 2-Oxo-3-hydroxyisovalerate (rxn13007)
- H+ + 3-Methyl-2-oxobutanoate <=> CO2 + 2-methylpropanal (rxn13203)
- CoA + 3-Methyl-2-oxobutanoate + 2 Oxidizedferredoxin <=> CO2 + H+ + Isobutyryl-CoA + 2 Reducedferredoxin (rxn13962, EC 1.2.7.7)
- H+ + 3-Methyl-2-oxobutanoate + BCAA-dehydrogenase-lipoyl <=> CO2 + BCAA-dehydrogenase-2MP-DH-lipoyl (rxn17206, EC 1.2.4.4)
- CoA + 3-Methyl-2-oxobutanoate + Oxidized-ferredoxins <=> CO2 + H+ + Isobutyryl-CoA + Reduced-ferredoxins (rxn17212, EC 1.2.7.7)
- H+ + 3-Methyl-2-oxobutanoate => CO2 + isobutanal (rxn24344, EC 4.1.1.1, 4.1.1.72)
- Acetyl-CoA + 3-Methyl-2-oxobutanoate => CoA + 2-Isopropylmalate (rxn30571)
- L-Glutamate + 3-Methyl-2-oxobutanoate <=> 2-Oxoglutarate + Valine (rxn33935, EC 2.6.1.42)
- H+ + 3-Methyl-2-oxobutanoate + Enzyme N6-(lipoyl)lysine <=> CO2 + [Dihydrolipoyllysine-residue (2-methylpropanoyl)transferase] S-(2-methylpropanoyl)dihydrolipoyllysine (rxn39308)
- 3-Methyl-2-oxobutanoate <=> 2-Oxovalerate (rxn40577)
- CoA + 3-Methyl-2-oxobutanoate + 2 Oxidized-ferredoxins <=> CO2 + H+ + Isobutyryl-CoA + 2 Reduced-ferredoxins (rxn43888)
- H2O + 3-Methyl-2-oxobutanoate + 5,10-Methylenetetrahydromethanopterin <=> 2-Dehydropantoate + H4MPT (rxn46480, EC 2.1.2.11)
- H2O + 3-Methyl-2-oxobutanoate + METHYLENE-THF-GLU-N <=> 2-Dehydropantoate + THF-GLU-N (rxn46788)
- CoA + 3-Methyl-2-oxobutanoate + 2 oxidized [2Fe-2S]-[ferredoxin] <=> CO2 + H+ + Isobutyryl-CoA + 2 reduced [2Fe-2S]-[ferredoxin] (rxn48704)
- H+ + 3-Methyl-2-oxobutanoate + (R)-N(6)-lipoyl-L-lysyl-[dihydrolipoyllysine-residue (2-methylpropanoyl)transferase] <=> CO2 + (R)-N(6)-(S(8)-2-methylpropanoyldihydrolipoyl)-L-lysyl-[dihydrolipoyllysine-residue (2-methylpropanoyl)transferase] (rxn48835)
- ATP + NADPH + H+ + 3-Methyl-2-oxobutanoate + a holo PCP1 domain within [HctE NRPS] <=> NADP + PPi + AMP (rxn57413)
- ATP + NADPH + H+ + 3-Methyl-2-oxobutanoate + a holo PCP1 domain within [HctF NRPS] <=> NADP + PPi + AMP (rxn57921)
- ATP + NADPH + H+ + 3-Methyl-2-oxobutanoate + a holo-[3-methyl-2-oxobutanoyl-carrier protein] <=> NADP + PPi + AMP + a (2R)-2-hydroxy-3-methylbutanoyl-[3-methyl-2-oxobutanoyl-carrier protein] (rxn58317)